unknown riboflavin degradation product (cpd15911) in ModelSEED biochemistry

formula C10H14N2O5, charge 0, mass 242.0

BiGG unknown_rbfdeg

Formed in:
- Riboflavin <=> 5-hydroxybenzimidazole + unknown riboflavin degradation product (rxn10423)
- unknown riboflavin degradation product [outside] <=> unknown riboflavin degradation product [inside] (rxn10617)